Infantile bilateral striatal necrosis
KEGG disease H01177
Category: Nervous system disease

Infantile bilateral striatal necrosis (IBSN) is a neurological disorder characterized by symmetrical degeneration of the caudate nucleus, putamen, and occasionally the globus pallidus, with little involvement of the rest of the brain. The clinical features of IBSN include developmental regression, choreoathetosis, dystonia, spasticity, dysphagia, failure to thrive, nystagmus, optic atrophy, and mental retardation. The mechanism of IBSN has not been elucidated, although it has been reported that IBSN usually occurs as a result of metabolic, familial, or toxic diseases. Mutations in the adenosine triphosphatase 6 gene (complex V) have been described in families with mitochondrial inheritance, while there is much evidence that supports the role of the mutation in NUP62 as the cause of autosomal recessive IBSN. Human herpes virus-6 (HHV-6) infection has been reported to associated with this disease.

## Genes
  NUP62 (nucleoporin 62)
  MT-ATP6 (ATP synthase F0 subunit 6)

## Pathways
  Nucleocytoplasmic transport (hsa03013)
  Oxidative phosphorylation (hsa00190)

## Subgroups
  Striatonigral degeneration, infantile, mitochondrial

## Classification
  Human diseases in ICD-11 classification > 08 Diseases of the nervous system > Disorders of autonomic nervous system > 8D87  Autonomic nervous system disorder due to certain specified neurodegenerative disorder

## Comment
  A report says oral biotin may have benefited.

## Cross-references
  ICD-11: 8D87.01
  MeSH: C537500 C564025
  OMIM: 271930 500003

## References
  Basel-Vanagaite L et al. Mutated nup62 causes autosomal recessive infantile bilateral striatal necrosis. Ann Neurol 60:214-22 (2006) doi:10.1002/ana.20902
  Basel-Vanagaite L et al. Infantile bilateral striatal necrosis maps to chromosome 19q. Neurology 62:87-90 (2004) doi:10.1212/01.WNL.0000101680.49036.69
  Straussberg R et al. Familial infantile bilateral striatal necrosis: clinical features and response to biotin treatment. Neurology 59:983-9 (2002) doi:10.1212/WNL.59.7.983
  Murakami A et al. Infantile bilateral striatal necrosis associated with human herpes virus-6 (HHV-6) infection. Brain Dev 27:527-30 (2005) doi:10.1016/j.braindev.2004.12.004
  Thyagarajan D et al. A novel mitochondrial ATPase 6 point mutation in familial bilateral striatal necrosis. Ann Neurol 38:468-72 (1995) PMID:7668837
